Curated chemical-gene interactions, Comparative Toxicogenomics Database
Organism: Homo sapiens

The compound analog results in increased cleavage of protein:
- CASP4, CASP7, CASP9 (PMID 19686834)

The compound results in increased expression of mRNA:
- CYP1A1, CYP1B1 (PMID 11502733)
- CXCL8 (PMID 23724284)

The compound analog results in increased expression of protein:
- BAX (PMID 19686834)

The compound analog results in decreased expression of protein:
- BCL2 (PMID 19686834)

The compound results in decreased activity of protein:
- CYP1A2 (PMID 33438235)

The compound analog results in increased phosphorylation of protein:
- MAPK8 (PMID 19686834)

The compound analog results in decreased activity of protein:
- P2RY12 (PMID 32941855)

Interactions in context:
- the compound analog inhibits the reaction [Adenosine Diphosphate promotes the reaction [Cesium-137 results in decreased expression of DUSP1 protein]] (PMID 32941855)
- the compound analog inhibits the reaction [Adenosine Diphosphate promotes the reaction [Cesium-137 results in decreased expression of DUSP6 protein]] (PMID 32941855)
- the compound analog inhibits the reaction [Adenosine Diphosphate promotes the reaction [Cesium-137 results in increased expression of and affects the localization of H2AX protein modified form]] (PMID 32941855)
- the compound analog inhibits the reaction [Adenosine Diphosphate promotes the reaction [Cesium-137 results in increased phosphorylation of MAPK1 protein]] (PMID 32941855)
- the compound analog inhibits the reaction [Adenosine Diphosphate promotes the reaction [Cesium-137 results in increased phosphorylation of MAPK3 protein]] (PMID 32941855)
- the compound analog inhibits the reaction [SLC10A1 protein results in increased transport of Taurocholic Acid] (PMID 22641618)
- the compound analog inhibits the reaction [Adenosine Diphosphate promotes the reaction [Cesium-137 results in increased expression of and affects the localization of TP53BP1 protein]] (PMID 32941855)

Effects on cell and tissue processes:
- the compound analog results in decreased cell population proliferation, in Hep G2 Cells (PMID 25834985)
- the compound results in decreased cellular metabolic process, in Skin, Cell Line, Tumor (PMID 29970094)
- the compound results in decreased cellular metabolic process, in MCF-7 Cells (PMID 29970094)
- the compound results in decreased cellular metabolic process, in Breast (PMID 29970094)
- the compound analog inhibits the reaction [Adenosine Diphosphate inhibits the reaction [Cesium-137 results in increased negative regulation of cell population proliferation]], in Bronchi, Epithelial Cells, Cell Line, Transformed (PMID 32941855)
- the compound analog inhibits the reaction [Adenosine Diphosphate results in increased positive regulation of double-strand break repair], in Bronchi, Epithelial Cells, Cell Line, Transformed, Chromosomes (PMID 32941855)
- the compound analog inhibits the reaction [[Adenosine Diphosphate results in increased positive regulation of double-strand break repair] inhibits the reaction [Cesium-137 results in increased expression of and affects the localization of H2AX protein modified form]], in Bronchi, Epithelial Cells, Cell Line, Transformed, Chromosomes (PMID 32941855)
- the compound analog inhibits the reaction [[Adenosine Diphosphate results in increased positive regulation of double-strand break repair] inhibits the reaction [Cesium-137 results in increased expression of and affects the localization of TP53BP1 protein]], in Bronchi, Epithelial Cells, Cell Line, Transformed, Chromosomes (PMID 32941855)

Compound: Anthraquinones (MeSH D000880)
